A lipid-related gene of Arabidopsis thaliana (LIPID MAPS Proteome Database).

Summary: Encodes a protein with farnesyl diphosphate synthase activity, which catalyzes the rate limiting step in isoprenoid biosynthesis. Its mRNA is most abundantly expressed in flowers.
Similarity: Belongs to the FPP/GGPP synthase family.
GO function: transferase activity (IEA)
GO process: isoprenoid biosynthetic process (IEA)
Domains: Isoprenoid synthase domain; Polyprenyl synthetase

Together, these records describe FPS2, farnesyl diphosphate synthase 2 (Arabidopsis thaliana).